Transcriptional regulation of brown and beige adipocyte differentiation

Organism: Homo sapiens
Source: Reactome R-HSA-9843743; GO: regulation of brown fat cell differentiation (GO:0090335)

Brown and beige adipocytes convert chemical energy produced by the oxidation of fatty acids and glucose into heat, which is important for thermoregulation and control of body weight. Brown and beige adipocytes largely share the transcription program involved in adaptive non-shivering thermogenesis but develop from different lineages (reviewed in Wang and Seale 2016, Ghaben and Scherer 2019). Brown adipocytes share their precursor cells with skeletal muscle cells and develop in discrete, homogeneous brown adipose tissue depots. Beige adipocytes share their precursor cells with white adipocytes and develop in white adipose tissue in response to environmental stimuli, mainly exposure to cold, with an ability to revert to a white adipocyte-like phenotype. Development of beige adipocytes in white adipose tissue is known as white adipose tissue browning (reviewed in Wang and Seale 2016).
Brown and beige adipocytes have been characterized in most detail in rodents. In humans, brown adipose tissue was thought to regress after infancy, but was shown by multiple studies published after 2007 to persist in substantial deposits into adulthood adulthood (reviewed in Bartlet and Heeren 2014, Wang and Seale 2016, Ghaben and Scherer 2019, and Cannon et al. 2020). Molecular profiles that correspond to both brown and beige rodent adipocytes have been identified in human brown-designated adipose tissue, and therefore both brown and beige adipocytes are now thought to be conserved in humans (Nedergaard et al. 2007; Virtanen et al. 2009; Cypess et al. 2009; Sharp et al. 2012; Wu et al. 2012; Nedergaard and Cannon 2013; de Jong et al. 2019; reviewed in Bartlet and Heereb 2014, Wang and Seale 2016, and Cannon et al. 2020).
The major protein marker of brown and beige adipocytes is Uncoupling protein 1 (UCP1). UCP1 resides at the inner mitochondrial membrane where it translocates protons (H+) from the intermembrane space into the mitochondrial matrix. UCP1 thus dissipates the proton-motive force to be used by ATP synthase, converting the energy released by the respiratory chain into heat (reviewed in Bartlet and Heereb 2014, Wang and Seale 2016). Brown adipose tissue is innervated by the sympathetic nervous system. Noradrenaline is secreted by sympathetic neurons when the central nervous system senses cold. Brown adipocytes possess adrenergic receptors on their surface that are activated by noradrenaline. Activated adrenergic receptors trigger a signaling cascade that induces lipolysis and activates UCP1 (reviewed in Wang and Seale 2016).
Multiple transcription factors that regulate the thermogenic molecular signature are shared between brown and beige adipocytes, such as EBF2, PRDM16, ZNF516, and PPARGC1A. Master regulators of adipogenesis, such as PPARG and CEBPB, are shared between white, brown, and beige adipocytes (reviewed in Wang and Seale 2016).
Besides its role in thermoregulation, white adipose tissue browning is implicated in cancer-associated cachexia, a complex tissue-wasting syndrome characterized by inflammation, hypermetabolism, increased energy expenditure, and anorexia (reviewed in Weber et al. 2022).
For review, please refer to Bartelt and Heeren 2014, Wang and Seale 2016, Ghaben and Scherer 2019, Cannon et al. 2020, Weber et al. 2022.
PMID: 32694768, 23652104, 23166672, 19357406, 27552974, 35646636, 24146030, 17473055, 30610207, 32378255, 19357407, 22796012

Parent pathway: Adipogenesis
Contains the pathways:
- Transcriptional regulation of brown and beige adipocyte differentiation by EBF2

Participating genes (sub-pathways included) (31): BLNC1, BMP7, CHD3, CHD4, CIDEA, COX7A1, DIO2, EBF2, ELOVL3, GATAD2A, GATAD2B, HDAC1, HDAC2, HNRNPU, MBD3, MTA1, MTA2, MTA3, NCOA1, PPARA, PPARG, PPARGC1A, PPARGC1B, PRDM16, RBBP4, RBBP7, RXRA, SMAD1, SMAD4, UCP1, ZNF423